Biosynthesis of dihydrolysergic acid in Claviceps africana

Organism: Claviceps africana (NCBI taxon 83212)
Biosynthetic class: other ('Alkaloid')
Locus: KY677717.1
Annotation: completeness unknown, quality questionable.

Compounds
dihydrolysergic acid: C16H18N2O2, 270.1368 Da; SMILES CN1CC(CC2C1CC3=CNC4=CC=CC2=C34)C(=O)O

Genes, in cluster order
easC (ARB50203.1; 480 aa, + strand): chanoclavine synthase catalase protein
cloA (ARB50204.1; 508 aa, + strand): clavine oxidase. predicted role: biosynthetic, additional; domains p450
easA (ARB50205.1; 384 aa, - strand): chanoclavine cyclase oxidoreducatase. predicted role: biosynthetic, additional
lpsB (ARB50206.1; 1338 aa, + strand): lysergyl peptide synthetase 2. predicted role: biosynthetic; domain order AMP-binding - PCP - Cglyc
lpsA (ARB50207.1; 3590 aa, - strand): lysergyl peptide synthetase 21. predicted role: biosynthetic; domain order AMP-binding - PCP - Condensation_DCL - AMP-binding - PCP - Condensation_DCL - AMP-binding - PP-binding - Condensation_DCL
easH (ARB50208.1; 304 aa, + strand): putative dioxygenase. predicted role: biosynthetic, additional; domains PhyH

References: PMID 28476772